HmcR regulon
Desulfovibrio vulgaris str. Miyazaki F, RegPrecise 3

Biological process: Energy metabolism
Regulator family: Rrf2
Regulator locus tag: DvMF_2591
Regulog: HmcR - Desulfovibrionales
Regulator type: Transcription factor
Size: 8 genes in 1 operons
Method: comparative genomics reconstruction; positions are relative to the first gene's start codon

Regulated operons:
- hmcA-hmcB-hmcC-hmcD-hmcE-hmcF-DvMF_2592-hmcR. Sites: TCGCATACCCCTCCGGTAGGAAT at -346 (score 6); TTCCATACCCTAGAAGTAGGGTA at -321 (score 5.9). Genes: hmcA (DvMF_2598): High-molecular-weight cytochrome c precursor; hmcB (DvMF_2597): 4Fe-4S ferredoxin iron-sulfur binding domain protein; hmcC (DvMF_2596): Ni/Fe-hydrogenase 2 B-type cytochrome subunit; hmcD (DvMF_2595): hmc operon protein 4; hmcE (DvMF_2594): hmc operon protein 5; hmcF (DvMF_2593): protein of unknown function DUF224 cysteine-rich region domain protein; DvMF_2592: response regulator, rrf1 protein; hmcR (DvMF_2591): Transcriptional regulator, BadM/Rrf2 family.
